A drug

Properties
- Formula: C13H11ClN2O2
- Exact mass: 262.0509
- Mol weight: 262.69

Efficacy
- Analgesic

Name of this drug: Clonixin (USAN/INN)
KEGG drug D03555

Comment
- Chemical structure group: DG01531

Cross-references
- CAS: 17737-65-4
- PubChem: 17397675
- ChEBI: 76200
- PDB-CCD: 6J3[PDBj]
- LigandBox: D03555
- NIKKAJI: J10.188E
